Organism: Homo sapiens

Regulation collected from pathway and interaction resources:
- CD3D (T-cell surface glycoprotein CD3 delta chain) acts on [this gene product] [Cellinker; PMID 32589946]
- MAST2 (Microtubule-associated serine/threonine-protein kinase 2) acts on [this gene product] [HPRD, Lit-BM-17, PhosphoPoint, SPIKE; PMID 12117771]

Intercellular roles and location: adhesion, cell adhesion, cell surface, extracellular, intracellular, plasma membrane, plasma membrane transmembrane, transmembrane, transmembrane predicted

Target: CDHR2
Identifier: Q9BYE9
Protein name: Cadherin-related family member 2